Curated chemical-gene interactions, Comparative Toxicogenomics Database
Organism: Sus scrofa

Effects on cell and tissue processes:
- the compound inhibits the reaction [Taurine inhibits the reaction [ochratoxin A results in increased viral DNA genome replication]], in Kidney, Cell Line (PMID 30332612)
- the compound inhibits the reaction [Taurine inhibits the reaction [[ochratoxin A results in increased viral DNA genome replication] which results in decreased phosphorylation of MTOR protein]], in Kidney, Cell Line (PMID 30332612)
- the compound inhibits the reaction [Taurine inhibits the reaction [ochratoxin A results in increased viral entry into host cell]], in Kidney, Cell Line (PMID 30332612)

Compound: AICA ribonucleotide (MeSH C031143)
